Myt1l (MGI:MGI:1100511)
Organism: Mus musculus
Type: Gene Ontology causal activity model

Annotated activities:
- Myt1l has protein binding; input Sin3b [physical interaction: PMID 15935060]
Other statements:
- Myt1l (located in nucleus) [direct assay: PMID 9373037]